Curated chemical-gene interactions, Comparative Toxicogenomics Database (part 6 of 6)
Organism: Ovis aries

- [[Biotin co-treated with Pantothenic Acid co-treated with INS protein co-treated with Dexamethasone co-treated with 1-Methyl-3-isobutylxanthine co-treated with the compound] results in increased susceptibility to bisphenol A] which results in decreased expression of TINAGL1 mRNA (PMID 35504463)
- [[Biotin co-treated with Pantothenic Acid co-treated with INS protein co-treated with Dexamethasone co-treated with 1-Methyl-3-isobutylxanthine co-treated with the compound] results in increased susceptibility to bisphenol A] which results in decreased expression of TJP2 mRNA (PMID 35504463)
- [[Biotin co-treated with Pantothenic Acid co-treated with INS protein co-treated with Dexamethasone co-treated with 1-Methyl-3-isobutylxanthine co-treated with the compound] results in increased susceptibility to bisphenol A] which results in decreased expression of TLR1 mRNA (PMID 35504463)
- [[Biotin co-treated with Pantothenic Acid co-treated with INS protein co-treated with Dexamethasone co-treated with 1-Methyl-3-isobutylxanthine co-treated with the compound] results in increased susceptibility to bisphenol A] which results in decreased expression of TM6SF1 mRNA (PMID 35504463)
- [[Biotin co-treated with Pantothenic Acid co-treated with INS protein co-treated with Dexamethasone co-treated with 1-Methyl-3-isobutylxanthine co-treated with the compound] results in increased susceptibility to bisphenol A] which results in decreased expression of TMCC3 mRNA (PMID 35504463)
- [[Biotin co-treated with Pantothenic Acid co-treated with INS protein co-treated with Dexamethasone co-treated with 1-Methyl-3-isobutylxanthine co-treated with the compound] results in increased susceptibility to bisphenol A] which results in decreased expression of TMEM108 mRNA (PMID 35504463)
- [[Biotin co-treated with Pantothenic Acid co-treated with INS protein co-treated with Dexamethasone co-treated with 1-Methyl-3-isobutylxanthine co-treated with the compound] results in increased susceptibility to bisphenol A] which results in decreased expression of TMEM119 mRNA (PMID 35504463)
- [[Biotin co-treated with Pantothenic Acid co-treated with INS protein co-treated with Dexamethasone co-treated with 1-Methyl-3-isobutylxanthine co-treated with the compound] results in increased susceptibility to bisphenol A] which results in decreased expression of TMEM47 mRNA (PMID 35504463)
- [[Biotin co-treated with Pantothenic Acid co-treated with INS protein co-treated with Dexamethasone co-treated with 1-Methyl-3-isobutylxanthine co-treated with the compound] results in increased susceptibility to bisphenol A] which results in decreased expression of TMPRSS11D mRNA (PMID 35504463)
- [[Biotin co-treated with Pantothenic Acid co-treated with INS protein co-treated with Dexamethasone co-treated with 1-Methyl-3-isobutylxanthine co-treated with the compound] results in increased susceptibility to bisphenol A] which results in decreased expression of TMTC1 mRNA (PMID 35504463)
- [[Biotin co-treated with Pantothenic Acid co-treated with INS protein co-treated with Dexamethasone co-treated with 1-Methyl-3-isobutylxanthine co-treated with the compound] results in increased susceptibility to bisphenol A] which results in decreased expression of TMTC2 mRNA (PMID 35504463)
- [[Biotin co-treated with Pantothenic Acid co-treated with INS protein co-treated with Dexamethasone co-treated with 1-Methyl-3-isobutylxanthine co-treated with the compound] results in increased susceptibility to bisphenol A] which results in decreased expression of TNC mRNA (PMID 35504463)
- [[Biotin co-treated with Pantothenic Acid co-treated with INS protein co-treated with Dexamethasone co-treated with 1-Methyl-3-isobutylxanthine co-treated with the compound] results in increased susceptibility to bisphenol A] which results in decreased expression of TNFSF15 mRNA (PMID 35504463)
- [[Biotin co-treated with Pantothenic Acid co-treated with INS protein co-treated with Dexamethasone co-treated with 1-Methyl-3-isobutylxanthine co-treated with the compound] results in increased susceptibility to bisphenol A] which results in decreased expression of TNIK mRNA (PMID 35504463)
- [[Biotin co-treated with Pantothenic Acid co-treated with INS protein co-treated with Dexamethasone co-treated with 1-Methyl-3-isobutylxanthine co-treated with the compound] results in increased susceptibility to bisphenol A] which results in decreased expression of TNRC6B mRNA (PMID 35504463)
- [[Biotin co-treated with Pantothenic Acid co-treated with INS protein co-treated with Dexamethasone co-treated with 1-Methyl-3-isobutylxanthine co-treated with the compound] results in increased susceptibility to bisphenol A] which results in decreased expression of TRAF5 mRNA (PMID 35504463)
- [[Biotin co-treated with Pantothenic Acid co-treated with INS protein co-treated with Dexamethasone co-treated with 1-Methyl-3-isobutylxanthine co-treated with the compound] results in increased susceptibility to bisphenol A] which results in decreased expression of TRHDE mRNA (PMID 35504463)
- [[Biotin co-treated with Pantothenic Acid co-treated with INS protein co-treated with Dexamethasone co-treated with 1-Methyl-3-isobutylxanthine co-treated with the compound] results in increased susceptibility to bisphenol A] which results in decreased expression of TRH mRNA (PMID 35504463)
- [[Biotin co-treated with Pantothenic Acid co-treated with INS protein co-treated with Dexamethasone co-treated with 1-Methyl-3-isobutylxanthine co-treated with the compound] results in increased susceptibility to bisphenol A] which results in decreased expression of TRIOBP mRNA (PMID 35504463)
- [[Biotin co-treated with Pantothenic Acid co-treated with INS protein co-treated with Dexamethasone co-treated with 1-Methyl-3-isobutylxanthine co-treated with the compound] results in increased susceptibility to bisphenol A] which results in decreased expression of TRPM3 mRNA (PMID 35504463)
- [[Biotin co-treated with Pantothenic Acid co-treated with INS protein co-treated with Dexamethasone co-treated with 1-Methyl-3-isobutylxanthine co-treated with the compound] results in increased susceptibility to bisphenol A] which results in decreased expression of TRPS1 mRNA (PMID 35504463)
- [[Biotin co-treated with Pantothenic Acid co-treated with INS protein co-treated with Dexamethasone co-treated with 1-Methyl-3-isobutylxanthine co-treated with the compound] results in increased susceptibility to bisphenol A] which results in decreased expression of TRPV4 mRNA (PMID 35504463)
- [[Biotin co-treated with Pantothenic Acid co-treated with INS protein co-treated with Dexamethasone co-treated with 1-Methyl-3-isobutylxanthine co-treated with the compound] results in increased susceptibility to bisphenol A] which results in decreased expression of TSHZ2 mRNA (PMID 35504463)
- [[Biotin co-treated with Pantothenic Acid co-treated with INS protein co-treated with Dexamethasone co-treated with 1-Methyl-3-isobutylxanthine co-treated with the compound] results in increased susceptibility to bisphenol A] which results in decreased expression of TSPAN15 mRNA (PMID 35504463)
- [[Biotin co-treated with Pantothenic Acid co-treated with INS protein co-treated with Dexamethasone co-treated with 1-Methyl-3-isobutylxanthine co-treated with the compound] results in increased susceptibility to bisphenol A] which results in decreased expression of TTBK2 mRNA (PMID 35504463)
- [[Biotin co-treated with Pantothenic Acid co-treated with INS protein co-treated with Dexamethasone co-treated with 1-Methyl-3-isobutylxanthine co-treated with the compound] results in increased susceptibility to bisphenol A] which results in decreased expression of TTC39B mRNA (PMID 35504463)
- [[Biotin co-treated with Pantothenic Acid co-treated with INS protein co-treated with Dexamethasone co-treated with 1-Methyl-3-isobutylxanthine co-treated with the compound] results in increased susceptibility to bisphenol A] which results in decreased expression of TTLL7 mRNA (PMID 35504463)
- [[Biotin co-treated with Pantothenic Acid co-treated with INS protein co-treated with Dexamethasone co-treated with 1-Methyl-3-isobutylxanthine co-treated with the compound] results in increased susceptibility to bisphenol A] which results in decreased expression of TUB mRNA (PMID 35504463)
- [[Biotin co-treated with Pantothenic Acid co-treated with INS protein co-treated with Dexamethasone co-treated with 1-Methyl-3-isobutylxanthine co-treated with the compound] results in increased susceptibility to bisphenol A] which results in decreased expression of UBN2 mRNA (PMID 35504463)
- [[Biotin co-treated with Pantothenic Acid co-treated with INS protein co-treated with Dexamethasone co-treated with 1-Methyl-3-isobutylxanthine co-treated with the compound] results in increased susceptibility to bisphenol A] which results in decreased expression of UBXN7 mRNA (PMID 35504463)
- [[Biotin co-treated with Pantothenic Acid co-treated with INS protein co-treated with Dexamethasone co-treated with 1-Methyl-3-isobutylxanthine co-treated with the compound] results in increased susceptibility to bisphenol A] which results in decreased expression of UCP2 mRNA (PMID 35504463)
- [[Biotin co-treated with Pantothenic Acid co-treated with INS protein co-treated with Dexamethasone co-treated with 1-Methyl-3-isobutylxanthine co-treated with the compound] results in increased susceptibility to bisphenol A] which results in decreased expression of UHMK1 mRNA (PMID 35504463)
- [[Biotin co-treated with Pantothenic Acid co-treated with INS protein co-treated with Dexamethasone co-treated with 1-Methyl-3-isobutylxanthine co-treated with the compound] results in increased susceptibility to bisphenol A] which results in decreased expression of USF3 mRNA (PMID 35504463)
- [[Biotin co-treated with Pantothenic Acid co-treated with INS protein co-treated with Dexamethasone co-treated with 1-Methyl-3-isobutylxanthine co-treated with the compound] results in increased susceptibility to bisphenol A] which results in decreased expression of USP37 mRNA (PMID 35504463)
- [[Biotin co-treated with Pantothenic Acid co-treated with INS protein co-treated with Dexamethasone co-treated with 1-Methyl-3-isobutylxanthine co-treated with the compound] results in increased susceptibility to bisphenol A] which results in decreased expression of USP45 mRNA (PMID 35504463)
- [[Biotin co-treated with Pantothenic Acid co-treated with INS protein co-treated with Dexamethasone co-treated with 1-Methyl-3-isobutylxanthine co-treated with the compound] results in increased susceptibility to bisphenol A] which results in decreased expression of UTRN mRNA (PMID 35504463)
- [[Biotin co-treated with Pantothenic Acid co-treated with INS protein co-treated with Dexamethasone co-treated with 1-Methyl-3-isobutylxanthine co-treated with the compound] results in increased susceptibility to bisphenol A] which results in decreased expression of VAV3 mRNA (PMID 35504463)
- [[Biotin co-treated with Pantothenic Acid co-treated with INS protein co-treated with Dexamethasone co-treated with 1-Methyl-3-isobutylxanthine co-treated with the compound] results in increased susceptibility to bisphenol A] which results in decreased expression of VEPH1 mRNA (PMID 35504463)
- [[Biotin co-treated with Pantothenic Acid co-treated with INS protein co-treated with Dexamethasone co-treated with 1-Methyl-3-isobutylxanthine co-treated with the compound] results in increased susceptibility to bisphenol A] which results in decreased expression of VGLL4 mRNA (PMID 35504463)
- [[Biotin co-treated with Pantothenic Acid co-treated with INS protein co-treated with Dexamethasone co-treated with 1-Methyl-3-isobutylxanthine co-treated with the compound] results in increased susceptibility to bisphenol A] which results in decreased expression of VLDLR mRNA (PMID 35504463)
- [[Biotin co-treated with Pantothenic Acid co-treated with INS protein co-treated with Dexamethasone co-treated with 1-Methyl-3-isobutylxanthine co-treated with the compound] results in increased susceptibility to bisphenol A] which results in decreased expression of WDFY3 mRNA (PMID 35504463)
- [[Biotin co-treated with Pantothenic Acid co-treated with INS protein co-treated with Dexamethasone co-treated with 1-Methyl-3-isobutylxanthine co-treated with the compound] results in increased susceptibility to bisphenol A] which results in decreased expression of WDR90 mRNA (PMID 35504463)
- [[Biotin co-treated with Pantothenic Acid co-treated with INS protein co-treated with Dexamethasone co-treated with 1-Methyl-3-isobutylxanthine co-treated with the compound] results in increased susceptibility to bisphenol A] which results in decreased expression of WFS1 mRNA (PMID 35504463)
- [[Biotin co-treated with Pantothenic Acid co-treated with INS protein co-treated with Dexamethasone co-treated with 1-Methyl-3-isobutylxanthine co-treated with the compound] results in increased susceptibility to bisphenol A] which results in decreased expression of WIPF2 mRNA (PMID 35504463)
- [[Biotin co-treated with Pantothenic Acid co-treated with INS protein co-treated with Dexamethasone co-treated with 1-Methyl-3-isobutylxanthine co-treated with the compound] results in increased susceptibility to bisphenol A] which results in decreased expression of WSCD2 mRNA (PMID 35504463)
- [[Biotin co-treated with Pantothenic Acid co-treated with INS protein co-treated with Dexamethasone co-treated with 1-Methyl-3-isobutylxanthine co-treated with the compound] results in increased susceptibility to bisphenol A] which results in decreased expression of WWC1 mRNA (PMID 35504463)
- [[Biotin co-treated with Pantothenic Acid co-treated with INS protein co-treated with Dexamethasone co-treated with 1-Methyl-3-isobutylxanthine co-treated with the compound] results in increased susceptibility to bisphenol A] which results in decreased expression of WWC2 mRNA (PMID 35504463)
- [[Biotin co-treated with Pantothenic Acid co-treated with INS protein co-treated with Dexamethasone co-treated with 1-Methyl-3-isobutylxanthine co-treated with the compound] results in increased susceptibility to bisphenol A] which results in decreased expression of XRN1 mRNA (PMID 35504463)
- [[Biotin co-treated with Pantothenic Acid co-treated with INS protein co-treated with Dexamethasone co-treated with 1-Methyl-3-isobutylxanthine co-treated with the compound] results in increased susceptibility to bisphenol A] which results in decreased expression of YPEL2 mRNA (PMID 35504463)
- [[Biotin co-treated with Pantothenic Acid co-treated with INS protein co-treated with Dexamethasone co-treated with 1-Methyl-3-isobutylxanthine co-treated with the compound] results in increased susceptibility to bisphenol A] which results in decreased expression of ZBED6 mRNA (PMID 35504463)
- [[Biotin co-treated with Pantothenic Acid co-treated with INS protein co-treated with Dexamethasone co-treated with 1-Methyl-3-isobutylxanthine co-treated with the compound] results in increased susceptibility to bisphenol A] which results in decreased expression of ZBTB18 mRNA (PMID 35504463)
- [[Biotin co-treated with Pantothenic Acid co-treated with INS protein co-treated with Dexamethasone co-treated with 1-Methyl-3-isobutylxanthine co-treated with the compound] results in increased susceptibility to bisphenol A] which results in decreased expression of ZBTB37 mRNA (PMID 35504463)
- [[Biotin co-treated with Pantothenic Acid co-treated with INS protein co-treated with Dexamethasone co-treated with 1-Methyl-3-isobutylxanthine co-treated with the compound] results in increased susceptibility to bisphenol A] which results in decreased expression of ZBTB41 mRNA (PMID 35504463)
- [[Biotin co-treated with Pantothenic Acid co-treated with INS protein co-treated with Dexamethasone co-treated with 1-Methyl-3-isobutylxanthine co-treated with the compound] results in increased susceptibility to bisphenol A] which results in decreased expression of ZBTB43 mRNA (PMID 35504463)
- [[Biotin co-treated with Pantothenic Acid co-treated with INS protein co-treated with Dexamethasone co-treated with 1-Methyl-3-isobutylxanthine co-treated with the compound] results in increased susceptibility to bisphenol A] which results in decreased expression of ZDHHC23 mRNA (PMID 35504463)
- [[Biotin co-treated with Pantothenic Acid co-treated with INS protein co-treated with Dexamethasone co-treated with 1-Methyl-3-isobutylxanthine co-treated with the compound] results in increased susceptibility to bisphenol A] which results in decreased expression of ZKSCAN1 mRNA (PMID 35504463)
- [[Biotin co-treated with Pantothenic Acid co-treated with INS protein co-treated with Dexamethasone co-treated with 1-Methyl-3-isobutylxanthine co-treated with the compound] results in increased susceptibility to bisphenol A] which results in decreased expression of ZKSCAN8 mRNA (PMID 35504463)
- [[Biotin co-treated with Pantothenic Acid co-treated with INS protein co-treated with Dexamethasone co-treated with 1-Methyl-3-isobutylxanthine co-treated with the compound] results in increased susceptibility to bisphenol A] which results in decreased expression of ZMYND10 mRNA (PMID 35504463)
- [[Biotin co-treated with Pantothenic Acid co-treated with INS protein co-treated with Dexamethasone co-treated with 1-Methyl-3-isobutylxanthine co-treated with the compound] results in increased susceptibility to bisphenol A] which results in decreased expression of ZNF175 mRNA (PMID 35504463)
- [[Biotin co-treated with Pantothenic Acid co-treated with INS protein co-treated with Dexamethasone co-treated with 1-Methyl-3-isobutylxanthine co-treated with the compound] results in increased susceptibility to bisphenol A] which results in decreased expression of ZNF395 mRNA (PMID 35504463)
- [[Biotin co-treated with Pantothenic Acid co-treated with INS protein co-treated with Dexamethasone co-treated with 1-Methyl-3-isobutylxanthine co-treated with the compound] results in increased susceptibility to bisphenol A] which results in decreased expression of ZSCAN20 mRNA (PMID 35504463)
- [[Biotin co-treated with Pantothenic Acid co-treated with INS protein co-treated with Dexamethasone co-treated with 1-Methyl-3-isobutylxanthine co-treated with the compound] results in increased susceptibility to bisphenol A] which results in increased expression of KCNMA1 mRNA (PMID 35504463)
- [[Biotin co-treated with Pantothenic Acid co-treated with INS protein co-treated with Dexamethasone co-treated with 1-Methyl-3-isobutylxanthine co-treated with the compound] results in increased susceptibility to bisphenol A] which results in increased expression of KLB mRNA (PMID 35504463)
- [[Biotin co-treated with Pantothenic Acid co-treated with INS protein co-treated with Dexamethasone co-treated with 1-Methyl-3-isobutylxanthine co-treated with the compound] results in increased susceptibility to bisphenol A] which results in increased expression of LPIN1 mRNA (PMID 35504463)
- [[Biotin co-treated with Pantothenic Acid co-treated with INS protein co-treated with Dexamethasone co-treated with 1-Methyl-3-isobutylxanthine co-treated with the compound] results in increased susceptibility to bisphenol A] which results in increased expression of MST1R mRNA (PMID 35504463)
- [[Biotin co-treated with Pantothenic Acid co-treated with INS protein co-treated with Dexamethasone co-treated with 1-Methyl-3-isobutylxanthine co-treated with the compound] results in increased susceptibility to bisphenol A] which results in increased expression of MTHFR mRNA (PMID 35504463)
- [[Biotin co-treated with Pantothenic Acid co-treated with INS protein co-treated with Dexamethasone co-treated with 1-Methyl-3-isobutylxanthine co-treated with the compound] results in increased susceptibility to bisphenol A] which results in increased expression of PDE3B mRNA (PMID 35504463)
- [[Biotin co-treated with Pantothenic Acid co-treated with INS protein co-treated with Dexamethasone co-treated with 1-Methyl-3-isobutylxanthine co-treated with the compound] results in increased susceptibility to bisphenol A] which results in increased expression of PDZD2 mRNA (PMID 35504463)
- [[Biotin co-treated with Pantothenic Acid co-treated with INS protein co-treated with Dexamethasone co-treated with 1-Methyl-3-isobutylxanthine co-treated with the compound] results in increased susceptibility to bisphenol A] which results in increased expression of PPP1R1B mRNA (PMID 35504463)
- [[Biotin co-treated with Pantothenic Acid co-treated with INS protein co-treated with Dexamethasone co-treated with 1-Methyl-3-isobutylxanthine co-treated with the compound] results in increased susceptibility to bisphenol A] which results in increased expression of PRG4 mRNA (PMID 35504463)
- [[Biotin co-treated with Pantothenic Acid co-treated with INS protein co-treated with Dexamethasone co-treated with 1-Methyl-3-isobutylxanthine co-treated with the compound] results in increased susceptibility to bisphenol A] which results in increased expression of PTGFR mRNA (PMID 35504463)
- [[Biotin co-treated with Pantothenic Acid co-treated with INS protein co-treated with Dexamethasone co-treated with 1-Methyl-3-isobutylxanthine co-treated with the compound] results in increased susceptibility to bisphenol A] which results in increased expression of RTL5 mRNA (PMID 35504463)
- [[Biotin co-treated with Pantothenic Acid co-treated with INS protein co-treated with Dexamethasone co-treated with 1-Methyl-3-isobutylxanthine co-treated with the compound] results in increased susceptibility to bisphenol A] which results in increased expression of RXFP2 mRNA (PMID 35504463)
- [[Biotin co-treated with Pantothenic Acid co-treated with INS protein co-treated with Dexamethasone co-treated with 1-Methyl-3-isobutylxanthine co-treated with the compound] results in increased susceptibility to bisphenol A] which results in increased expression of SCD mRNA (PMID 35504463)
- [[Biotin co-treated with Pantothenic Acid co-treated with INS protein co-treated with Dexamethasone co-treated with 1-Methyl-3-isobutylxanthine co-treated with the compound] results in increased susceptibility to bisphenol A] which results in increased expression of SELENBP1 mRNA (PMID 35504463)
- [[Biotin co-treated with Pantothenic Acid co-treated with INS protein co-treated with Dexamethasone co-treated with 1-Methyl-3-isobutylxanthine co-treated with the compound] results in increased susceptibility to bisphenol A] which results in increased expression of SFRP4 mRNA (PMID 35504463)
- [[Biotin co-treated with Pantothenic Acid co-treated with INS protein co-treated with Dexamethasone co-treated with 1-Methyl-3-isobutylxanthine co-treated with the compound] results in increased susceptibility to bisphenol A] which results in increased expression of SLC2A4 mRNA (PMID 35504463)
- [[Biotin co-treated with Pantothenic Acid co-treated with INS protein co-treated with Dexamethasone co-treated with 1-Methyl-3-isobutylxanthine co-treated with the compound] results in increased susceptibility to bisphenol A] which results in increased expression of SLC4A4 mRNA (PMID 35504463)
- [[Biotin co-treated with Pantothenic Acid co-treated with INS protein co-treated with Dexamethasone co-treated with 1-Methyl-3-isobutylxanthine co-treated with the compound] results in increased susceptibility to bisphenol A] which results in increased expression of THRSP mRNA (PMID 35504463)
- [[Biotin co-treated with Pantothenic Acid co-treated with INS protein co-treated with Dexamethasone co-treated with 1-Methyl-3-isobutylxanthine co-treated with the compound] results in increased susceptibility to bisphenol A] which results in increased expression of TPPP3 mRNA (PMID 35504463)
- [[Biotin co-treated with Pantothenic Acid co-treated with INS protein co-treated with Dexamethasone co-treated with 1-Methyl-3-isobutylxanthine co-treated with the compound] results in increased susceptibility to bisphenol A] which results in increased expression of TTC36 mRNA (PMID 35504463)
- [[Biotin co-treated with Pantothenic Acid co-treated with INS protein co-treated with Dexamethasone co-treated with 1-Methyl-3-isobutylxanthine co-treated with the compound] results in increased susceptibility to bisphenol A] which results in increased expression of TXLNB mRNA (PMID 35504463)

Effects on cell and tissue processes:
- [Biotin co-treated with Pantothenic Acid co-treated with INS protein co-treated with Dexamethasone co-treated with 1-Methyl-3-isobutylxanthine co-treated with the compound] results in increased positive regulation of fat cell differentiation, in Fetus, Intra-Abdominal Fat, Adipocytes (PMID 35504463)
- [Biotin co-treated with Pantothenic Acid co-treated with INS protein co-treated with Dexamethasone co-treated with 1-Methyl-3-isobutylxanthine co-treated with the compound] results in increased positive regulation of lipid storage, in Fetus, Intra-Abdominal Fat, Adipocytes (PMID 35504463)
- bisphenol A promotes the reaction [[Biotin co-treated with Pantothenic Acid co-treated with INS protein co-treated with Dexamethasone co-treated with 1-Methyl-3-isobutylxanthine co-treated with the compound] results in increased positive regulation of lipid storage], in Fetus, Intra-Abdominal Fat, Adipocytes (PMID 35504463)

Compound: Rosiglitazone (MeSH D000077154)
